GLS+SLC1A3
Organism: Homo sapiens

Receptors in cell-cell communication lists:
- GRIA1 (Glutamate receptor 1): listed by OmniPath ligrecextra; PMID 24155668, 14612154
- GRIA2 (Glutamate receptor 2): listed by OmniPath ligrecextra; PMID 24155668, 14612154
- GRIA3 (Glutamate receptor 3): listed by OmniPath ligrecextra; PMID 24155668, 14612154
- GRIA4 (Glutamate receptor 4): listed by OmniPath ligrecextra; PMID 24155668, 14612154
- GRIK1 (Glutamate receptor ionotropic, kainate 1): listed by OmniPath ligrecextra; PMID 24155668, 14612154
- GRIK1+GRIK4: listed by OmniPath ligrecextra; PMID 31776169, 32594024, 24155668
- GRIK1+GRIK5: listed by OmniPath ligrecextra; PMID 31776169, 32594024, 24155668
- GRIK2 (Glutamate receptor ionotropic, kainate 2): listed by OmniPath ligrecextra; PMID 24155668, 14612154
- GRIK2+GRIK4: listed by OmniPath ligrecextra; PMID 31776169, 32594024, 24155668
- GRIK2+GRIK5: listed by OmniPath ligrecextra; PMID 31776169, 32594024, 24155668
- GRIK3 (Glutamate receptor ionotropic, kainate 3): listed by OmniPath ligrecextra; PMID 24155668, 14612154
- GRIK3+GRIK4: listed by OmniPath ligrecextra; PMID 31776169, 32594024, 24155668
- GRIK3+GRIK5: listed by OmniPath ligrecextra; PMID 31776169, 32594024, 24155668
- GRIN1+GRIN2A: listed by OmniPath ligrecextra; PMID 31776169, 32594024, 24155668
- GRIN1+GRIN2B: listed by OmniPath ligrecextra; PMID 31776169, 32594024, 24155668
- GRIN1+GRIN2C: listed by OmniPath ligrecextra; PMID 31776169, 32594024, 24155668
- GRIN1+GRIN2D: listed by OmniPath ligrecextra; PMID 31776169, 32594024, 24155668
- GRM1 (Metabotropic glutamate receptor 1): listed by OmniPath ligrecextra; PMID 24155668, 14612154
- GRM2 (Metabotropic glutamate receptor 2): listed by OmniPath ligrecextra; PMID 24155668, 14612154
- GRM3 (Metabotropic glutamate receptor 3): listed by OmniPath ligrecextra; PMID 24155668, 14612154
- GRM4 (Metabotropic glutamate receptor 4): listed by OmniPath ligrecextra; PMID 24155668, 14612154
- GRM5 (Metabotropic glutamate receptor 5): listed by OmniPath ligrecextra; PMID 24155668, 14612154
- GRM6 (Metabotropic glutamate receptor 6): listed by OmniPath ligrecextra; PMID 24155668, 14612154
- GRM7 (Metabotropic glutamate receptor 7): listed by OmniPath ligrecextra; PMID 24155668, 14612154
- GRM8 (Metabotropic glutamate receptor 8): listed by OmniPath ligrecextra; PMID 24155668, 14612154